A KEGG ortholog group

## Functional classification
- KEGG Orthology (KO) > Brite Hierarchies > Protein families: signaling and cellular processes > Cytoskeleton proteins
- Cytoskeleton proteins > Eukaryotic cytoskeleton proteins > Microtubules > Tubulin-binding proteins > Others

This ortholog is adherens junction-associated protein 1.
KEGG ortholog K21387
Symbol: AJAP1

## Genes in model organisms
- Homo sapiens (human): AJAP1
- Mus musculus (house mouse): Ajap1
- Rattus norvegicus (rat): Ajap1
- Danio rerio (zebrafish): ajap1

## References
- Bharti S et al. Novel membrane protein shrew-1 targets to cadherin-mediated junctions in polarized epithelial cells. Mol Biol Cell 15:397-406 (2004) doi:10.1091/mbc.E03-05-0281
